manidipine
Rattus norvegicus, Comparative Toxicogenomics Database, MeSH C054218

Manidipine results in decreased expression of mRNA:
- Ace, Ccl2, Nox4, Vcam1 (PMID 16392774)

Manidipine results in increased expression of mRNA:
- Nos3 (PMID 16392774)

Manidipine results in increased expression of protein:
- Nos3 (PMID 16392774)

Interactions in context:
- manidipine inhibits the reaction [Isoproterenol results in increased expression of COL1A1 mRNA] (PMID 9559417)
- manidipine inhibits the reaction [Isoproterenol results in increased expression of COL3A1 mRNA] (PMID 9559417)
- manidipine inhibits the reaction [Isoproterenol results in increased expression of NPPA mRNA] (PMID 9559417)

Effects on cell and tissue processes:
- manidipine results in increased positive regulation of cell death, in Pituitary Gland, Cell Line, Tumor (PMID 31566444)
- manidipine results in decreased regulation of blood pressure, in Blood Vessels (PMID 8667194)
- manidipine results in decreased regulation of blood pressure, in Cardiovascular System (PMID 10945845)
